Camptothecin (part 2 of 3)
Homo sapiens, Comparative Toxicogenomics Database, MeSH D002166

- TDP1 protein inhibits the reaction [Camptothecin results in increased expression of H2AX protein] (PMID 21227924)
- TDP1 protein inhibits the reaction [veliparib promotes the reaction [Camptothecin results in increased expression of H2AX protein]] (PMID 21227924)
- veliparib promotes the reaction [Camptothecin results in increased expression of H2AX protein] (PMID 21227924)
- HEMK1 mRNA results in decreased susceptibility to Camptothecin (PMID 25269479)
- [HNRNPC protein binds to HNRNPC protein alternative form] which results in decreased susceptibility to Camptothecin (PMID 16960656)
- HOXA1 mRNA results in decreased susceptibility to Camptothecin (PMID 25269479)
- IBSP mRNA results in decreased susceptibility to Camptothecin (PMID 25269479)
- IL1B protein results in decreased susceptibility to Camptothecin (PMID 16356833)
- Glutathione inhibits the reaction [Camptothecin results in increased phosphorylation of JUN protein] (PMID 30266318)
- MAPK8 protein affects the reaction [Camptothecin results in increased phosphorylation of JUN protein] (PMID 30885713)
- KCNK2 mRNA results in decreased susceptibility to Camptothecin (PMID 25269479)
- LRCH4 mRNA results in decreased susceptibility to Camptothecin (PMID 25269479)
- MAPK8 protein affects the reaction [Camptothecin results in increased expression of MAD2L1 protein] (PMID 30885713)
- MAP3K7 mRNA results in decreased susceptibility to Camptothecin (PMID 25269479)
- [Camptothecin co-treated with Nicotine] results in increased phosphorylation of MAPK1 protein (PMID 24095863)
- [Camptothecin co-treated with Nicotine] results in increased phosphorylation of MAPK3 protein (PMID 24095863)
- MAPK8 protein affects the reaction [Camptothecin results in increased activity of SP1 protein] (PMID 30885713)
- Aminacrine inhibits the reaction [Camptothecin results in increased activity of and affects the localization of MDC1 protein] (PMID 26928355)
- Camptothecin results in increased activity of and affects the localization of MDC1 protein (PMID 26928355)
- Propyl Gallate inhibits the reaction [Camptothecin results in increased activity of and affects the localization of MDC1 protein] (PMID 26928355)
- MIR138-1 results in increased susceptibility to Camptothecin (PMID 21693595)
- MMP9 mRNA results in decreased susceptibility to Camptothecin (PMID 25269479)
- MTMR2 mRNA results in decreased susceptibility to Camptothecin (PMID 25269479)
- [MUS81 protein affects the susceptibility to Arsenic Trioxide] which affects the susceptibility to Camptothecin (PMID 37530740)
- Camptothecin results in increased expression of and results in increased activity of MYC protein (PMID 30266318, 30851366)
- TERT protein affects the reaction [Camptothecin results in increased expression of MYC protein] (PMID 30851366)
- NCAM1 mRNA results in decreased susceptibility to Camptothecin (PMID 25269479)
- Camptothecin inhibits the reaction [Rifampin promotes the reaction [NCOA1 protein binds to NR1I2 protein]] (PMID 29356861)
- Camptothecin inhibits the reaction [NCOR2 protein binds to NR1I2 protein] (PMID 29356861)
- NFE2L2 protein affects the reaction [Camptothecin results in increased expression of TERT mRNA] (PMID 30851366)
- Camptothecin inhibits the reaction [Rifampin results in increased activity of NR1I2 protein] (PMID 29356861)
- OR1A2 mRNA results in decreased susceptibility to Camptothecin (PMID 25269479)
- OR7C2 mRNA results in decreased susceptibility to Camptothecin (PMID 25269479)
- 6-chloro-2,3,4,9-tetrahydro-1H-carbazole-1-carboxamide inhibits the reaction [Camptothecin results in increased cleavage of PARP1 protein] (PMID 24726431)
- 6-chloro-2,3,4,9-tetrahydro-1H-carbazole-1-carboxamide promotes the reaction [Camptothecin results in increased cleavage of PARP1 protein] (PMID 24726431)
- benzyloxycarbonylvalyl-alanyl-aspartyl fluoromethyl ketone inhibits the reaction [Camptothecin results in increased cleavage of PARP1 protein] (PMID 25412314)
- Camptothecin results in increased ADP-ribosylation of and results in increased degradation of PARP1 protein (PMID 23376119)
- Nicotine inhibits the reaction [Camptothecin results in increased cleavage of PARP1 protein] (PMID 24095863)
- N-(oxo-5,6-dihydrophenanthridin-2-yl)-N,N-dimethylacetamide hydrochloride inhibits the reaction [Camptothecin results in increased ADP-ribosylation of and results in increased degradation of PARP1 protein] (PMID 23376119)
- PARP1 protein affects the susceptibility to Camptothecin (PMID 27694308, 35778544)
- PARP1 protein promotes the reaction [Camptothecin results in increased abundance of Poly Adenosine Diphosphate Ribose] (PMID 27694308)
- PARP1 results in decreased susceptibility to Camptothecin (PMID 27694308)
- RBL2 protein inhibits the reaction [Camptothecin results in increased cleavage of PARP1 protein] (PMID 15585644)
- THBS1 protein inhibits the reaction [Camptothecin results in increased cleavage of PARP1 protein] (PMID 16962673)
- XRCC1 protein affects the reaction [PARP1 protein affects the susceptibility to Camptothecin] (PMID 35778544)
- Camptothecin binds to and results in decreased activity of PGR protein (PMID 25752796)
- PPP1R16B mRNA results in decreased susceptibility to Camptothecin (PMID 25269479)
- PPP1R1B protein alternative form results in decreased susceptibility to Camptothecin (PMID 16061638)
- PPP1R1B protein results in decreased susceptibility to Camptothecin (PMID 16061638)
- Camptothecin affects the localization of [PPP2R5E protein binds to PPP2CA protein] (PMID 25772433)
- PPP2R1A mRNA results in decreased susceptibility to Camptothecin (PMID 25269479)
- PPP2R2A protein results in decreased susceptibility to Camptothecin (PMID 25772433)
- PPP2R5C protein results in increased susceptibility to Camptothecin (PMID 25772433)
- PPP2R5E protein results in decreased susceptibility to Camptothecin (PMID 25772433)
- PTAR1 mRNA results in decreased susceptibility to Camptothecin (PMID 25269479)
- Camptothecin results in decreased expression of and results in decreased phosphorylation of PTEN protein (PMID 30885713)
- PTPRO mRNA results in decreased susceptibility to Camptothecin (PMID 25269479)
- RAD51C gene mutant form results in increased susceptibility to Camptothecin (PMID 20400963)
- RB1 protein affects the susceptibility to Camptothecin (PMID 14704340)
- RBL2 protein results in decreased susceptibility to Camptothecin (PMID 15585644)
- Camptothecin results in increased expression of and results in decreased phosphorylation of RELA protein (PMID 36394428)
- Diethylhexyl Phthalate inhibits the reaction [Camptothecin results in decreased phosphorylation of RELA protein] (PMID 36394428)
- Diethylhexyl Phthalate promotes the reaction [Camptothecin results in increased expression of RELA protein] (PMID 36394428)
- RELA results in increased susceptibility to Camptothecin (PMID 21737676)
- RNF31 mRNA results in decreased susceptibility to Camptothecin (PMID 25269479)
- SEL1L mRNA results in decreased susceptibility to Camptothecin (PMID 25269479)
- Camptothecin inhibits the reaction [6-chloro-2,3,4,9-tetrahydro-1H-carbazole-1-carboxamide results in increased expression of SIRT1 protein] (PMID 24726431)
- [SIRT1 mutant form co-treated with Camptothecin] results in increased acetylation of TP53 protein (PMID 24726431)
- SMN1 protein results in increased susceptibility to Camptothecin (PMID 15862279)
- Diethylhexyl Phthalate inhibits the reaction [Camptothecin results in increased expression of SOD1 protein] (PMID 30720231)
- Diethylhexyl Phthalate inhibits the reaction [Camptothecin results in increased expression of SOD2 protein] (PMID 30720231)
- Acetylcysteine inhibits the reaction [Camptothecin results in increased expression of SP1 mRNA] (PMID 30851366)
- Camptothecin results in increased activity of and affects the localization of SP1 protein (PMID 30885713)
- Camptothecin results in increased expression of and results in increased activity of SP1 protein (PMID 30851366)
- mithramycin A inhibits the reaction [Camptothecin results in increased activity of SP1 protein] (PMID 11261509)
- TERT protein affects the reaction [Camptothecin results in increased expression of SP1 protein] (PMID 30851366)
- mithramycin A inhibits the reaction [Camptothecin results in increased activity of SP3 protein] (PMID 11261509)
- Camptothecin inhibits the reaction [Cannabidiol results in increased expression of SQSTM1 mRNA] (PMID 34302491)
- STYXL1 mRNA results in decreased susceptibility to Camptothecin (PMID 25269479)
- TAB2 mRNA results in decreased susceptibility to Camptothecin (PMID 25269479)
- 2-(4-morpholinyl)-8-phenyl-4H-1-benzopyran-4-one inhibits the reaction [Camptothecin results in increased phosphorylation of TERT protein] (PMID 30851366)
- Acetylcysteine inhibits the reaction [Camptothecin results in increased expression of TERT protein] (PMID 30851366)
- Camptothecin results in increased expression of and results in increased phosphorylation of TERT protein (PMID 30851366)
- Glutathione inhibits the reaction [Camptothecin results in increased expression of TERT protein] (PMID 30851366)
- Wortmannin inhibits the reaction [Camptothecin results in increased phosphorylation of TERT protein] (PMID 30851366)
- Camptothecin binds to and results in decreased activity of THRA protein (PMID 25752796)
- Camptothecin binds to and results in decreased activity of THRB protein (PMID 25752796)
- [Ciprofloxacin co-treated with Camptothecin] results in decreased activity of TOP1 protein (PMID 18191106)
- [Moxifloxacin co-treated with Camptothecin] results in decreased activity of TOP1 protein (PMID 18191106)
- TOP1 protein mutant form results in decreased susceptibility to Camptothecin (PMID 12097280)
- 3-(5'-hydroxymethyl-2'-furyl)-1-benzylindazole promotes the reaction [Camptothecin results in increased expression of TP53 protein] (PMID 19481069)
- Acetylcysteine inhibits the reaction [Camptothecin results in increased expression of TP53 protein modified form] (PMID 17555331)
- Camptothecin inhibits the reaction [6-chloro-2,3,4,9-tetrahydro-1H-carbazole-1-carboxamide results in increased acetylation of TP53 protein] (PMID 24726431)
- Camptothecin results in increased stability of and results in increased expression of and results in increased phosphorylation of and results in increased activity of TP53 protein (PMID 11741290)
- nutlin 3 inhibits the reaction [Camptothecin results in increased expression of TP53 protein] (PMID 24726431)
- S-ethyl glutathione inhibits the reaction [Camptothecin results in increased expression of TP53 protein modified form] (PMID 17555331)
- TP53 mutant form results in decreased susceptibility to Camptothecin (PMID 24726431)
- TP53 protein mutant form results in decreased susceptibility to Camptothecin (PMID 10692111)
- TP53 protein results in decreased susceptibility to Camptothecin (PMID 25269479)
- TP53 protein results in increased susceptibility to Camptothecin (PMID 23285096, 9673414)
- TRAF6 mRNA results in decreased susceptibility to Camptothecin (PMID 25269479)
- TSG101 mRNA results in decreased susceptibility to Camptothecin (PMID 25269479)
- TWF1 mRNA results in decreased susceptibility to Camptothecin (PMID 25269479)
- UPF1 mRNA results in decreased susceptibility to Camptothecin (PMID 25269479)
- USP5 mRNA results in decreased susceptibility to Camptothecin (PMID 25269479)
- VEGFA protein results in decreased susceptibility to Camptothecin (PMID 16356833)
- [Butyrates co-treated with Camptothecin] results in decreased expression of XIAP protein (PMID 16061681)
- XIAP protein results in decreased susceptibility to Camptothecin (PMID 16211302)
- olaparib affects the reaction [[XRCC1 protein affects the susceptibility to Camptothecin] which affects the abundance of NAD] (PMID 35778544)
- veliparib affects the reaction [[XRCC1 protein affects the susceptibility to Camptothecin] which affects the abundance of NAD] (PMID 35778544)
- XRCC1 protein affects the susceptibility to Camptothecin (PMID 35778544)
- [XRCC1 protein affects the susceptibility to Camptothecin] which affects the abundance of NAD (PMID 35778544)
- XRCC4 results in decreased susceptibility to Camptothecin (PMID 21785230)
- ZAP70 mRNA results in decreased susceptibility to Camptothecin (PMID 25269479)
- ZC3HC1 mRNA results in decreased susceptibility to Camptothecin (PMID 25269479)

Effects on cell and tissue processes:
- Camptothecin results in increased apoptotic nuclear changes, in Neural Stem Cells, Cell Line, Tumor (PMID 26124276)
- Camptothecin results in increased apoptotic nuclear changes, in HT29 Cells (PMID 34635930)
- 2-(2-amino-3-methoxyphenyl)-4H-1-benzopyran-4-one inhibits the reaction [Nicotine inhibits the reaction [Camptothecin results in increased apoptotic process]], in Caco-2 Cells (PMID 24095863)
- 2-(2-amino-3-methoxyphenyl)-4H-1-benzopyran-4-one inhibits the reaction [Nicotine inhibits the reaction [Camptothecin results in increased apoptotic process]], in Colon, Cell Line (PMID 24095863)
- 2-(4-morpholinyl)-8-phenyl-4H-1-benzopyran-4-one inhibits the reaction [Nicotine inhibits the reaction [Camptothecin results in increased apoptotic process]], in Caco-2 Cells (PMID 24095863)
- 2-(4-morpholinyl)-8-phenyl-4H-1-benzopyran-4-one inhibits the reaction [Nicotine inhibits the reaction [Camptothecin results in increased apoptotic process]], in Colon, Cell Line (PMID 24095863)
- 3-(3-chloro-4-hydroxyphenylamino)-4-(4-nitrophenyl)-1H-pyrrole-2,5-dione inhibits the reaction [Camptothecin results in increased apoptotic process], in Hep G2 Cells (PMID 15475000)
- aspartyl-glutamyl-valyl-aspartal inhibits the reaction [Camptothecin results in increased apoptotic process], in Cervix Uteri, HeLa Cells (PMID 10896673)
- BCL2 inhibits the reaction [Camptothecin results in increased apoptotic process], in Cervix Uteri, HeLa Cells (PMID 10896673)
- BCL2 inhibits the reaction [Camptothecin results in increased apoptotic process], in Prostate, Cell Line, Tumor (PMID 10896673)
- BCL2 mutant form promotes the reaction [Camptothecin results in increased apoptotic process], in Lung, Cell Line, Tumor (PMID 10896673)
- benzyloxycarbonyl-valyl-alanyl-aspartic acid inhibits the reaction [Camptothecin results in increased apoptotic process], in Cervix Uteri, HeLa Cells (PMID 10896673)
- Bungarotoxins inhibits the reaction [Nicotine inhibits the reaction [Camptothecin results in increased apoptotic process]], in Caco-2 Cells (PMID 24095863)
- Bungarotoxins inhibits the reaction [Nicotine inhibits the reaction [Camptothecin results in increased apoptotic process]], in Colon, Cell Line (PMID 24095863)
- Caffeine inhibits the reaction [Camptothecin results in increased apoptotic process], in HL-60 Cells (PMID 8402636)
- Caffeine inhibits the reaction [Camptothecin results in increased apoptotic process], in B-Lymphocytes, Cell Line, Tumor (PMID 16351796)
- Camptothecin promotes the reaction [FAS protein results in increased apoptotic process], in Neuroglia, Cell Line, Tumor (PMID 15958570)
- Camptothecin results in increased apoptotic process, in Cervix Uteri, HeLa Cells (PMID 10896673)
- Camptothecin results in increased apoptotic process, in Prostate, Cell Line, Tumor (PMID 10896673)
- Camptothecin results in increased apoptotic process, in Lung, Cell Line, Tumor (PMID 10896673, 22675468, 24549232)
- Camptothecin results in increased apoptotic process, in HT29 Cells (PMID 16756956)
- Camptothecin results in increased apoptotic process, in Neuroglia, Cell Line, Tumor (PMID 15958570)
- Camptothecin results in increased apoptotic process, in HL-60 Cells (PMID 8383887, 8402636)
- Camptothecin results in increased apoptotic process, in U937 Cells (PMID 14610070, 9454737)
- Camptothecin results in increased apoptotic process, in Esophagus, Cell Line, Tumor (PMID 19153190)
- Camptothecin results in increased apoptotic process, in B-Lymphocytes, Cell Line, Tumor (PMID 16351796)
- Camptothecin results in increased apoptotic process, in Retina, Cell Line, Tumor (PMID 9664115)
- Camptothecin results in increased apoptotic process, in Jurkat Cells (PMID 10222263, 17487402, 31255635)
- Camptothecin results in increased apoptotic process, in Hep G2 Cells (PMID 15475000)
- Camptothecin results in increased apoptotic process, in Hepatocytes, Cells, Cultured (PMID 31066974)
- Camptothecin results in increased apoptotic process, in Caco-2 Cells (PMID 24095863)
- Camptothecin results in increased apoptotic process, in Colon, Cell Line (PMID 24095863)
- Camptothecin results in increased apoptotic process, in Blood, Cell Line, Tumor (PMID 17487402)
- Camptothecin results in increased apoptotic process, in Breast, Cell Line, Tumor (PMID 16756956, 24291674)
- Camptothecin results in increased apoptotic process, in Keratinocytes, Cells, Cultured (PMID 24726431)
- Camptothecin results in increased apoptotic process, in Colon, Cell Line, Tumor (PMID 16756956)
- Camptothecin results in increased apoptotic process, in Liver, Cell Line, Tumor (PMID 29458164)
- Camptothecin results in increased apoptotic process, in HeLa Cells (PMID 31276663)
- [Camptothecin results in increased apoptotic process] which results in decreased expression of BCL2 mRNA, in Keratinocytes, Cells, Cultured (PMID 24726431)
- [Camptothecin results in increased apoptotic process] which results in decreased expression of BIRC5 mRNA, in Keratinocytes, Cells, Cultured (PMID 24726431)
- CLPTM1L protein inhibits the reaction [Camptothecin results in increased apoptotic process], in Lung, Cell Line, Tumor (PMID 22675468)
- [Colforsin co-treated with Theophylline] inhibits the reaction [Camptothecin results in increased apoptotic process], in U937 Cells (PMID 9454737)
- Diethylhexyl Phthalate inhibits the reaction [Camptothecin results in increased apoptotic process], in Lung, Cell Line, Tumor (PMID 36394428)
- Glucose inhibits the reaction [[S-Nitrosoglutathione results in increased abundance of Nitric Oxide] inhibits the reaction [Camptothecin results in increased apoptotic process]], in Jurkat Cells (PMID 10222263)
- Glucose inhibits the reaction [[S-Nitroso-N-Acetylpenicillamine results in increased abundance of Nitric Oxide] inhibits the reaction [Camptothecin results in increased apoptotic process]], in Jurkat Cells (PMID 10222263)
- glycine-extended gastrin 17 inhibits the reaction [Camptothecin results in increased apoptotic process], in Esophagus, Cell Line, Tumor (PMID 19153190)
- Lithium inhibits the reaction [Camptothecin results in increased apoptotic process], in Hep G2 Cells (PMID 15475000)
- Nicotine inhibits the reaction [Camptothecin results in increased apoptotic process], in Caco-2 Cells (PMID 24095863)
- Nicotine inhibits the reaction [Camptothecin results in increased apoptotic process], in Colon, Cell Line (PMID 24095863)
- [S-Nitrosoglutathione results in increased abundance of Nitric Oxide] inhibits the reaction [Camptothecin results in increased apoptotic process], in Jurkat Cells (PMID 10222263)
- [S-Nitroso-N-Acetylpenicillamine results in increased abundance of Nitric Oxide] inhibits the reaction [Camptothecin results in increased apoptotic process], in Jurkat Cells (PMID 10222263)
- Tetradecanoylphorbol Acetate inhibits the reaction [Camptothecin results in increased apoptotic process], in U937 Cells (PMID 14610070)
- [Camptothecin affects autophagosome assembly] which results in increased autophagosome, in Lung, Cell Line, Tumor (PMID 36394428)
- Diethylhexyl Phthalate inhibits the reaction [[Camptothecin affects autophagosome assembly] which results in increased autophagosome], in Lung, Cell Line, Tumor (PMID 36394428)
- Camptothecin affects autophagosome assembly, in Lung, Cell Line, Tumor (PMID 36394428)
- ATG5 mutant form inhibits the reaction [Camptothecin results in increased autophagy], in MCF-7 Cells (PMID 22927544)
- bafilomycin A inhibits the reaction [Camptothecin results in increased autophagy], in MCF-7 Cells (PMID 22927544)
- Camptothecin results in increased autophagy, in MCF-7 Cells (PMID 22927544)
- Camptothecin results in increased autophagy, in Prostate, Cell Line, Tumor (PMID 30266318)
- Chloroquine inhibits the reaction [Camptothecin results in increased autophagy], in MCF-7 Cells (PMID 22927544)
- Camptothecin affects calcium ion homeostasis, in Prostate, Cell Line, Tumor (PMID 30266318)
- Egtazic Acid inhibits the reaction [Camptothecin affects calcium ion homeostasis], in Prostate, Cell Line, Tumor (PMID 30266318)
- Caffeine inhibits the reaction [Camptothecin affects cell cycle], in HL-60 Cells (PMID 8402636)
- Camptothecin affects cell cycle, in HL-60 Cells (PMID 8402636)
- Acetylcysteine inhibits the reaction [Camptothecin promotes the reaction [FAS protein affects cell death]], in Cerebellum, Neuroglia, Cell Line, Tumor (PMID 19633536)
- Camptothecin promotes the reaction [Dianhydrogalactitol results in increased cell death], in Brain, Cell Line, Tumor (PMID 32709853)
- Camptothecin promotes the reaction [Dianhydrogalactitol results in increased cell death], in Prostate, Cell Line, Tumor (PMID 32709853)
- Camptothecin promotes the reaction [Dianhydrogalactitol results in increased cell death], in Lung, Cell Line, Tumor (PMID 32709853)
- Camptothecin promotes the reaction [FAS protein affects cell death], in Cerebellum, Neuroglia, Cell Line, Tumor (PMID 19633536)
- Camptothecin results in increased cell death, in Myeloid Cells, Cell Line, Tumor (PMID 20116850)
- Camptothecin results in increased cell death (PMID 26170237)
- Camptothecin results in increased cell death, in Thorax, Cell Line, Tumor (PMID 24518598)
- Camptothecin results in increased cell death, in Lung, Cell Line, Tumor (PMID 24518598)
- Camptothecin results in increased cell death, in Larynx, Cell Line, Tumor (PMID 24518598)
- Camptothecin results in increased cell death, in Stomach, Cell Line, Tumor (PMID 27894855)
- Camptothecin results in increased cell death, in MCF-7 Cells (PMID 22560901)
- Camptothecin results in increased cell death, in Trophoblasts, Cell Line, Tumor (PMID 36336211)
- Camptothecin results in increased cell death, in HeLa Cells (PMID 35778544)
- Glutathione inhibits the reaction [Camptothecin promotes the reaction [FAS protein affects cell death]], in Cerebellum, Neuroglia, Cell Line, Tumor (PMID 19633536)
- NABP2 mutant form promotes the reaction [Camptothecin results in increased cell death] (PMID 26170237)
- olaparib affects the reaction [XRCC1 protein affects the reaction [Camptothecin results in increased cell death]], in HeLa Cells (PMID 35778544)
- [olaparib co-treated with Camptothecin] results in increased cell death, in HeLa Cells (PMID 35778544)
- PARP1 protein affects the reaction [Camptothecin results in increased cell death], in HeLa Cells (PMID 35778544)
- [PARP1 protein co-treated with XRCC1 protein] affects the reaction [Camptothecin results in increased cell death], in HeLa Cells (PMID 35778544)
